Pathway: glycine biosynthesis
Organism: Campylobacter jejuni subsp. doylei (strain ATCC BAA-1458 / RM4099 / 269.97)

Class: Amino-acid biosynthesis

Sub-pathway: glycine from L-serine
Step 1 of 1: Serine hydroxymethyltransferase, gene glyA (JJD26997_1555), UniProt A7H4X6, EC 2.1.2.1
  (6R)-5,10-methylene-5,6,7,8-tetrahydrofolate + glycine + H2O = (6S)-5,6,7,8-tetrahydrofolate + L-serine [RHEA:15481]
  Cofactors: pyridoxal 5'-phosphate
  Location: Cytoplasm
  Function: Catalyzes the reversible interconversion of serine and glycine with tetrahydrofolate (THF) serving as the one-carbon carrier. This reaction serves as the major source of one-carbon groups required for the biosynthesis of purines, thymidylate, methionine, and other important biomolecules. Also exhibits THF-independent aldolase activity toward beta-hydroxyamino acids, producing glycine and aldehydes, via a retro-aldol mechanism.
  Evidence for the pathway: by sequence model
